Kpna1: innate immunity interactions
Curated in InnateDB. Organism: Mus musculus.

Eed interacts with Kpna1 (physical association). coimmunoprecipitation, stem cell, embryo, PMID 24457600; affinity chromatography technology, PMID 24457600
LEF1 physically interacts with Kpna1 (physical interaction). pull down, PMID 8631802; two hybrid, PMID 8631802